An enzyme

## Reaction
  pretRNA = a 3'-half-tRNA molecule with a 5'-OH end + a 5'-half-tRNA molecule with a 2',3'-cyclic phosphate end + an intron with a 2',3'-cyclic phosphate and a 5'-hydroxyl terminus

## Substrates
  pretRNA

## Products
  3'-half-tRNA molecule with a 5'-OH end; 5'-half-tRNA molecule with a 2',3'-cyclic phosphate end; intron with a 2',3'-cyclic phosphate-hydroxyl terminus; a 5'-hydroxyl terminus

This enzyme is tRNA-intron lyase.
EC 4.6.1.16
Class: Lyases > Phosphorus-oxygen lyases > Phosphorus-oxygen lyases (only sub-subclass identified to date)
Systematic name: pretRNA lyase (intron-removing; cyclic-2',3'-phosphate-forming)
Also called: transfer ribonucleate intron endoribonuclease; tRNA splicing endonuclease; splicing endonuclease; tRNATRPintron endonuclease; transfer splicing endonuclease

## Comment
  The enzyme catalyses the final stage in the maturation of tRNA molecules.

## Orthologs
  tRNA-splicing endonuclease subunit Sen34 (TSEN34, K15323): human TSEN34; budding yeast SEN34
  tRNA-splicing endonuclease subunit Sen2 (TSEN2, K15322): human TSEN2; budding yeast SEN2; Arabidopsis AT3G45577, SEN1, SEN2
  tRNA-intron endonuclease, archaea type (endA, K01170)

## History
  EC 4.6.1.16 created 1992 as EC 3.1.27.9, transferred 2014 to EC 4.6.1.16

## References
  Attardi DG et al. Structural alterations in mutant precursors of the yeast tRNALeu3 gene which behave as defective substrates for a highly purified splicing endoribonuclease. EMBO J 4:3289-97 (1985) PMID:3937725
  Peebles CL et al. Precise excision of intervening sequences from precursor tRNAs by a membrane-associated yeast endonuclease. Cell 32:525-36 (1983) PMID:6186398
  Thompson LD et al. Transfer RNA intron processing in the halophilic archaebacteria. Can J Microbiol 35:36-42 (1989) PMID:2470486
  Thompson LD and Daniels CJ. A tRNA(Trp) intron endonuclease from Halobacterium volcanii. Unique substrate recognition properties. J Biol Chem 263:17951-9 (1988) PMID:3192521
